Relations of Homo sapiens CRB1 in Comparative Toxicogenomics Database, through Pathway Commons
Pathway Commons computed the links between genes from records about chemicals. Many just mean that two genes share a chemical or a treatment in the cited papers.

CRB1 has its expression controlled by NOG [PMID 27188386]; PPARA [PMID 19710929].
CRB1 is affected by 2,3,7,8-tetrachlorodibenzodioxine [PMID 21296121]; Aflatoxin B2 alpha [PMID 30157460]; N-Nitrosopyrrolidine [PMID 32234424]; O-methyleugenol [PMID 32234424]; S-(1,2-dichlorovinyl)-L-cysteine [PMID 35811015]; aflatoxin B1 [PMID 30157460]; all-trans-retinoic acid [PMID 23724009]; belinostat [PMID 27188386]; benzo[a]pyrene [PMID 27901495, 30157460, 32234424]; benzo[e]pyrene [PMID 30157460]; cobalt dichloride [PMID 20105288]; dorsomorphin [PMID 27188386]; ethylparaben [PMID 37690743]; lipopolysaccharide [PMID 35811015]; lycopene [PMID 16886892]; methapyrilene [PMID 30157460]; pirinixic acid [PMID 19710929]; propanal [PMID 26079696]; valproic acid [PMID 19101580, 23179753, 24383497, 25979313, 26272509, 27188386 and 1 more]; vorinostat [PMID 27188386].